Curated chemical-gene interactions, Comparative Toxicogenomics Database
Organism: Mus musculus

The compound analog results in decreased activity of protein:
- Hdac1 (PMID 11960489)

Compound: 3-(4-benzoyl-1-methyl-1H-2-pyrrolyl)-N-hydroxy-2-propenamide (MeSH C453963)
